# MYOD1/SWI/SNF complex
Type: complex
Organism: Homo sapiens
Identifier: SIGNOR-C93
Members: MYOD1, PBX1, SWI/SNF complex

Curated causal relations that act on it:
1. MYOD1 (Myoblast determination protein 1) is a component of MYOD1/SWI/SNF complex (complex).
  Evidence (PMID 17194702; Homo sapiens, skeletal muscle): Myod targets brg1 to the myogenin promoter during the initiation of myogenesis in tissue culture models for skeletal muscle differentiation /initiation of myogenin transcription is dependent upon myod, the pbx homeodomain factor, and swi/snf chromatin-remodeling enzymes
2. PBX1 (Pre-B-cell leukemia transcription factor 1) is a component of MYOD1/SWI/SNF complex (complex).
  Evidence (PMID 17194702; Homo sapiens, skeletal muscle): Myod targets brg1 to the myogenin promoter during the initiation of myogenesis in tissue culture models for skeletal muscle differentiation /initiation of myogenin transcription is dependent upon myod, the pbx homeodomain factor, and swi/snf chromatin-remodeling enzymes
3. SWI/SNF complex (complex: ARID1A, ACTL6A, SMARCA4, SMARCB1, ARID2, ARID1B, SMARCC2, SMARCC1, SMARCE1, SMARCD1) is a component of MYOD1/SWI/SNF complex (complex).
  Evidence (PMID 17194702; Homo sapiens, skeletal muscle): Myod targets brg1 to the myogenin promoter during the initiation of myogenesis in tissue culture models for skeletal muscle differentiation /initiation of myogenin transcription is dependent upon myod, the pbx homeodomain factor, and swi/snf chromatin-remodeling enzymes